B3gat1 (MGI:MGI:1924148)
Organism: Mus musculus
Type: Gene Ontology causal activity model

Annotated activities:
- B3gat1 acts causally upstream of visual learning [PMID 12032138]